MNXR158968: reaction in the MetaNetX namespace

Reaction: Isocaproate (MNXM1093241) + CoA (MNXM727276) = 2-Isocaproyl-CoA (MNXM1093242) + H2O (WATER)
Not balanced or not checked.
Compounds:
- Isocaproate (MNXM1093241; biggM:isocap)
- CoA (MNXM727276; chebi:57287), C21H32N7O16P3S, charge -4, SMILES CC(C)(COP(=O)([O-])OP(=O)([O-])OC[C@H]1O[C@@H](N2C=NC3=C2N=CN=C3N)[C@H](O)[C@@H]1OP(=O)([O-])[O-])[C@@H](O)C(=O)NCCC(=O)NCCS
- 2-Isocaproyl-CoA (MNXM1093242; biggM:isocapcoa)
- H2O (WATER; mnx:WATER), H2O, charge 0, SMILES [H]O[H]

The same reaction in each source database:
- BiGG ICCT: Coenzyme A + H+ + Isocaproate = H2O H2O + 2-Isocaproyl-CoA
